Organism: Homo sapiens
Source: DisGeNet, disease

Members (2):
1. CYP24A1, SLC34A1

Category: Hypercalcemia, Infantile